Causal activity model. Organism: Saccharomyces cerevisiae S288C.

1. activity of SFA1 [automatically integrated combinatorial: GO_REF:0000123]
   NAD(P)(+) + S-(hydroxymethyl)glutathione(1-) => NAD(P)H + hydron + S-formylglutathionate(1-) [GO_REF:0000123]
   occurs in: cytoplasm [GO_REF:0000123]
   part of: formaldehyde catabolic process [GO_REF:0000123]
   provides input for step 2 (YJL068C S-formylglutathione hydrolase activity) [automatically integrated combinatorial: GO_REF:0000123]
2. S-formylglutathione hydrolase activity, enabled by YJL068C [automatically integrated combinatorial: GO_REF:0000123]
   water + S-formylglutathionate(1-) => hydron + formate + glutathionate(1-) [GO_REF:0000123]
   occurs in: cytosol [GO_REF:0000123]
   part of: formaldehyde catabolic process [GO_REF:0000123]
   provides input for step 4 (FDH1 formate dehydrogenase (NAD+) activity) [automatically integrated combinatorial: GO_REF:0000123]
3. S-(hydroxymethyl)glutathione synthase activity, enabled by protein [automatically integrated combinatorial: GO_REF:0000123]
   formaldehyde + glutathionate(1-) => S-(hydroxymethyl)glutathione(1-) [GO_REF:0000123]
   occurs in: cytosol [GO_REF:0000123]
   part of: formaldehyde catabolic process [GO_REF:0000123]
   provides input for step 1 (SFA1 activity) [automatically integrated combinatorial: GO_REF:0000123]
4. formate dehydrogenase (NAD+) activity, enabled by FDH1 [automatically integrated combinatorial: GO_REF:0000123]
   formate + NAD(1-) => carbon dioxide + NADH(2-) [GO_REF:0000123]
   occurs in: cytosol [GO_REF:0000123]
   part of: formaldehyde catabolic process [GO_REF:0000123]

Gene products: FDH1, SFA1, YJL068C

Model: formaldehyde oxidation II (glutathione-dependent)